Reaction: 3-benzyl-3,6-dihydroxy-6-(hydroxymethyl)-diketopiperazine + 2 Flavin + 2 H2O = cyclo(L-phenylalanyl-L-seryl) + 2 Reduced flavin + 2 O2
Not balanced or not checked.
Compounds:
- 3-benzyl-3,6-dihydroxy-6-(hydroxymethyl)-diketopiperazine (MNXM147774; metacycM:CPD-17045), C12H14N2O5, charge 0, SMILES O=C1N[C@@](O)(CC2=CC=CC=C2)C(=O)N[C@@]1(O)CO
- Flavin (MNXM729101; seedM:cpd11630), C12H9N4O2*, charge 0, SMILES [*]N1C2=CC(C)=C(C)C=C2N=C2C(=O)NC(=O)N=C21
- H2O (WATER; mnx:WATER), H2O, charge 0, SMILES [H]O[H]
- cyclo(L-phenylalanyl-L-seryl) (MNXM148173; metacycM:CPD-17043), C12H14N2O3, charge 0, SMILES O=C1N[C@@H](CC2=CC=CC=C2)C(=O)N[C@H]1CO
- Reduced flavin (MNXM728242; seedM:cpd21035), C12H11N4O2*, charge 0, SMILES [*]N1C2=CC(C)=C(C)C=C2NC2C(=O)NC(=O)N=C21
- O2 (MNXM735438; chebi:15379), O2, charge 0, SMILES O=O

The same reaction in each source database:
- ModelSEED: 2 O2 + 2 Reduced flavin + 3-benzyl-6-(hydroxymethyl)-DKP = 2 H2O + 2 H+ + 2 Flavin + 3-benzyl-3,6-dihydroxy-6-(hydroxymethyl)-DKP

Names: cyclo(L-Phe-L-Ser) monooxygenase

Source identifiers: ModelSEED rxn47495
MetaNetX MNXR187473
